Ortholog: type IV pilus assembly protein PilY1
KEGG ortholog K02674
Symbol: pilY1

Functional classification
* KEGG Orthology (KO) > Brite Hierarchies > Protein families: signaling and cellular processes > Secretion system
* KEGG Orthology (KO) > Brite Hierarchies > Protein families: signaling and cellular processes > Bacterial motility proteins
* Secretion system > Type II secretion system > Pilin secretion/fimbrial assembly protein
* Bacterial motility proteins > Pilus system > Pilus assembly proteins

Genes in model organisms
* Pseudomonas aeruginosa PAO1: pilY1

Cross-references
* COG: COG3419

References
* Nguyen Y et al. Pseudomonas aeruginosa minor pilins prime type IVa pilus assembly and promote surface display of the PilY1 adhesin. J Biol Chem 290:601-11 (2015) doi:10.1074/jbc.M114.616904
